The mechanism by which CXCR2 bridge the vicious circle between inflammation and glycocalyx degradation by NFKB p65 signaling pathway
Endothelial CXCR2 deficiency attenuates renal inflammation and glycocalyx shedding through NF-κB signaling in diabetic kidney disease. Siyuan Cui, et al. Cell Commun Signal. 2024;22(NA). PMC10964613, F7

Schematic of the mechanism by which CXCR2 bridge the vicious circle between inflammation and glycocalyx degradation by NF-κB p65 signaling pathway. Graphical representation depicting how endothelial CXCR2 deficiency attenuates renal inflammation and glycocalyx shedding through NF-κB signaling in diabetic kidney disease. GEnC and endothelial glycocalyx, GBM and podocytes form the glomerular filtration barrier. CXCL1 and CXCL8, as ligands of CXCR2, bind to CXCR2 and initiate the NF-κB p65 signaling pathway. In DKD, this activation leads to the release of inflammatory factors, endothelial cell activation, and recruitment of macrophages and neutrophils to the endothelial cell surface. These recruited cells further release inflammatory factors and chemokines, ultimately resulting in glycocalyx shedding. Shedding of the endothelial glycocalyx triggers glomerular inflammation and may also initiate crosstalk between endothelial cells and podocytes, leading podocyte injury (podocyte foot processes loss) and leading to proteinuria. Endothelial CXCR2 knockout significantly improves this process

Automatic matches of the figure's words to Homo sapiens gene names (unchecked): RELA, SYT1, GORASP1, WNK1, REL, CD40, ARHGEF7, ASCC1, H3P40, IKBKG, CHUK, IKBKB, IKBKE, TBK1, NFKB1, HPSE, MMP1, MMP2, MMP3, MMP7, MMP8, MMP9, MMP10, MMP11, MMP12, MMP13, MMP14, MMP15, MMP16, MMP17, MMP19, MMP20, MMP21, MMP23B, MMP24, MMP25, MMP26, MMP27, MMP28, CXCR2
